(9Z)-pentadecenoyl-CoA (cpd40427) in ModelSEED biochemistry

formula C36H58N7O17P3S, charge -4; SMILES CCCCC/C=C\CCCCCCCC(=O)SCCNC(=O)CCNC(=O)[C@H](O)C(C)(C)COP(=O)([O-])OP(=O)([O-])OC[C@H]1O[C@@H](n2cnc3c(N)ncnc32)[C@H](O)[C@@H]1OP(=O)([O-])[O-]; InChIKey XMPFXBHKBOCKOI-IKTIRWBQSA-J

Synonyms: (9Z)-pentadecenoyl-coenzyme A(4-); 3'-phosphonatoadenosine 5'-{3-[(3R)-3-hydroxy-2,2-dimethyl-4-({3-[(2-{[(9Z)-pentadec-9-enoyl]sulfanyl}ethyl)amino]-3-oxopropyl}amino)-4-oxobutyl] diphosphate}

ChEBI 74310

Formed in:
- O2 + 2 H+ + pentadecanoyl-CoA + 2 Fe(II)-[cytochrome b5] <=> 2 H2O + (9Z)-pentadecenoyl-CoA + 2 Fe(III)-[cytochrome b5] (rxn50580)
Consumed in:
- O2 + 2 H+ + (9Z)-pentadecenoyl-CoA + 2 Fe(II)-[cytochrome b5] <=> 2 H2O + (9Z,12Z)-pentadecadienoyl-CoA + 2 Fe(III)-[cytochrome b5] (rxn51500)